# Calcineurin inhibitor
KEGG drug group DG03129

Class:
* Immunological agent

Members:
* D00184  Cyclosporine (USP); Ciclosporin (JP19)  <JP/US>
* Tacrolimus
* D08556  Tacrolimus (INN)
* D00107  Tacrolimus (USP/INN); Tacrolimus hydrate (JP19)  <JP/US>
* D09033  Voclosporin (JAN/USAN/INN)  <JP/US>
* D05480  Pimecrolimus (JAN/USAN/INN)  <US>
* D10983  Ruclosporin (USAN/INN)

Comment:
* Immunosuppressant
* ATC code: L04AD
